PPP1CB: innate immunity interactions
Curated in InnateDB. Organism: Homo sapiens.

EEB physically associates with PPP1CB (physical association). anti bait coimmunoprecipitation, epithelial cell, prostate gland, PMID 24457600